Text mining of the figure suggests these Homo sapiens genes: RHOA, GSK3B, MMP9, MMP2

Caption: First, CD147 colocalizes and interacts with integrin in the invasion and metastasis of tumor cells via integrin α3β1-mediated FAK-paxillin and FAK-PI3K-Ca2+ signal pathways and integrin α6β1-mediated PI3K-Ca2+signaling pathways, respectively. Second, the annexin II−CD147 interaction is involved in rearranging the cytoskeleton via inhibiting Rho signaling pathways and amoeboid movement by CD147 through inhibiting annexin II phosphorylation in the EMS, thus promoting membrane localization of WAVE2, Rac1 activation, formation of lamellipodia and mesenchymal movement via the integrin-FAK-PI3K/PIP3 signaling pathway. Third, CD147 stimulates tumor angiogenesis by elevating VEGF and MMPs via PI3K-Akt signaling pathway. In addition, CD147 is involved in EMT via a signaling cascade: TGF-β−PI3K/Akt−GSK3β−Snail−Slug−CD147. Finally, CD147 expression protects tumor cells from anoikis and starvation-induced autophagy at least in part by reducing Bim and downregulating autophagy-relating gene ATG6/Beclin1, respectively. Akt: also known as protein kinase B (PKB); Bim: Bcl-2 interacting mediator of cell death; EMT: epithelial mesenchymal transition; EMS: endomembrane system; FAK: focal adhesion kinase; GSK-3β: glycogen synthase kinase-3β; MMP: matrix metalloproteinase; PDK1: phosphoinositide dependent protein kinase-1; PI3K: phosphatidylinositol 3-kinase; PIP3: phosphatidylinositol 3,4,5-trisphosphate; Rac1: Ras-related C3 botulinum toxin substrate 1; RhoA: Ras homolog gene family, member A; Rock: Rho-kinase; Snail: zinc-finger transcriptional factor Snail; Slug: zinc-finger transcriptional factor Slug; TGF-β1: transforming growth factor-β1; VEGF: vascular endothelial growth factor; WAVE2: WASP-family verprolin homologous protein 2.
Paper: The altered glucose metabolism in tumor and a tumor acidic microenvironment associated with extracellular matrix metalloproteinase inducer and monocarboxylate transporters. Xiaofeng Li, et al. Oncotarget. 2016 Apr 26;7(17):23141-23155. PMC5029616, F1
Pathway figure: Altered glucose metabolism in tumor and a tumor acidic microenvironment associated with extracellular matrix metalloproteinase inducer and monocarboxylate transporters
